Increase, Oxidative Stress leads to Occurrence, renal proximal tubular necrosis
Key event relationship 3264, AOP-Wiki
Upstream event: Increase, Oxidative Stress
Downstream event: Occurrence, renal proximal tubular necrosis

Part of:
- Organic anion transporter (OAT1) inhibition leading to renal failure and mortality (AOP 138)
- Cyclooxygenase 1 (COX1) inhibition leading to renal failure and mortality (AOP 177)
- unknown MIE leading to renal failure and mortality (AOP 186)
- Kidney failure induced by inhibition of mitochondrial electron transfer chain through apoptosis, inflammation and oxidative stress pathways (AOP 447)